An enzyme

## Reaction
  thiamine phosphate + H2O = thiamine + phosphate

## Reactions in KEGG
  Thiamin monophosphate + H2O <=> Thiamine + Orthophosphate (R02135)

## Substrates
  thiamine phosphate; H2O

## Products
  thiamine; phosphate

## Pathways
  Thiamine metabolism (map00730)
  Metabolic pathways (map01100)

This enzyme is thiamine phosphate phosphatase.
EC 3.1.3.100
Class: Hydrolases > Acting on ester bonds > Phosphoric-monoester hydrolases
Systematic name: thiamine phosphate phosphohydrolase

## Comment
  The enzyme participates in the thiamine biosynthesis pathway in eukaryotes and a few prokaryotes. These organisms lack EC 2.7.4.16, thiamine-phosphate kinase, and need to convert thiamine phosphate to thiamine diphosphate, the active form of the vitamin, by first removing the phosphate group, followed by diphosphorylation by EC 2.7.6.2, thiamine diphosphokinase.

## Orthologs
  thiamine phosphate phosphatase / amino-HMP aminohydrolase (TH2, K22911): Arabidopsis AT5G32470
  ribosome biogenesis GTPase / thiamine phosphate phosphatase (rsgA, engC, K06949): Arabidopsis emb1688; E. coli rsgA

## History
  EC 3.1.3.100 created 2016

## References
  Sanemori H et al. Pathway of thiamine pyrophosphate synthesis in Micrococcus denitrificans. J Bacteriol 126:1030-6 (1976) PMID:181359
  Komeda Y et al. A th-1 Mutant of Arabidopsis thaliana Is Defective for a Thiamin-Phosphate-Synthesizing Enzyme: Thiamin Phosphate Pyrophosphorylase. Plant Physiol 88:248-50 (1988) PMID:16666289
  Schweingruber AM et al. Thiamine in Schizosaccharomyces pombe: dephosphorylation, intracellular pool, biosynthesis and transport. Curr Genet 19:249-54 (1991) PMID:1868574
  Muller IB et al. The vitamin B1 metabolism of Staphylococcus aureus is controlled at enzymatic and transcriptional levels. PLoS One 4:e7656 (2009) PMID:19888457
  Kolos IK and Makarchikov AF. [Identification of thiamine monophosphate hydrolyzing enzymes in chicken liver]. Ukr Biochem J 86:39-49 (2014) PMID:25816604
  Mimura M et al. Arabidopsis TH2 Encodes the Orphan Enzyme Thiamin Monophosphate Phosphatase. Plant Cell 28:2683-2696 (2016) PMID:27677881
